MNXR185847: reaction in the MetaNetX namespace

Reaction: a reduced two electron carrier (MNXM36) + urolithin M7 (MNXM818755) = Urolithin A (MNXM88594) + Acceptor (MNXM8975) + H2O (WATER)
Not balanced or not checked.
Compounds:
- a reduced two electron carrier (MNXM36; metacycM:Donor-H2), H4*, charge 0, SMILES [H][*]([H])([H])[H]
- urolithin M7 (MNXM818755; metacycM:CPD-20708), C13H8O5, charge 0, SMILES O=C1OC2=CC(O)=CC=C2C2=C(O)C=C(O)C=C12
- Urolithin A (MNXM88594; chebi:168442), C13H8O4, charge 0, SMILES O=C1OC2=C(C=CC(O)=C2)C2=C1C=C(O)C=C2
- Acceptor (MNXM8975; keggC:C00028)
- H2O (WATER; mnx:WATER), H2O, charge 0, SMILES [H]O[H]

The same reaction in each source database:
- MetaCyc RXN-19219: urolithin M7 + a reduced two electron carrier => urolithin A + H2O + an oxidized electron carrier
- ModelSEED rxn44645: Donor-H2 + urolithin M7 = H2O + Acceptor + 3,8-dihydroxy-urolithin
